Relations of Homo sapiens MIR519D in Comparative Toxicogenomics Database, through Pathway Commons

MIR519D is affected by 17beta-estradiol [PMID 22113133].